Enzyme: leucine 2,3-aminomutase
EC 5.4.3.7
Class: Isomerases > Intramolecular transferases > Transferring amino groups
Systematic name: (2S)-alpha-leucine 2,3-aminomutase

[Reaction]
* (2S)-alpha-leucine = (3R)-beta-leucine

[Reactions in KEGG]
* L-Leucine <=> (3R)-beta-Leucine (R01091)

[Substrates]
* (2S)-alpha-leucine

[Products]
* (3R)-beta-leucine

[Comment]
* Requires a cobamide cofactor.

[History]
* EC 5.4.3.7 created 1982

[References]
* Freer I et al. Stereochemistry of the leucine 2,3-aminomutase from tissue-cultures of Andrographis paniculata. J Chem Soc Chem Commun 80-82 (1981)
* Poston JM. Leucine 2,3-aminomutase, an enzyme of leucine catabolism. J Biol Chem 251:1859-63 (1976) PMID:1270414
* Poston JM. Coenzyme B12-dependent enzymes in potatoes: leucine 2,3-aminomutase and methylmalonyl-CoA mutase. Phytochemistry 17:401-402 (1978)
